Candidate Homo sapiens genes, from OCR of the figure and alias matching: CCR2, SQSTM1, CCL2, MTOR

Caption: The positive feedback of CCL2 and SQSTM1 contributes to chemoresistance. Autocrine CCL2 suppresses proapoptotic autophagy to promote chemoresistance. Drug resistant cancer cells secreted CCL2 to maintain or transduce drug resistance by activating PI3K-Akt-mTOR signaling pathway to suppress proapoptotic autophagy. Up-regulated SQSTM1 activated CCL2 transcription and secretion.
Paper: CCL2-SQSTM1 positive feedback loop suppresses autophagy to promote chemoresistance in gastric cancer. Wenxia Xu, et al. Int J Biol Sci. 2018;14(9):1054-1066. PMC6036739, F7
Pathway figure: The positive feedback of CCL2 and SQSTM1 contributes to chemoresistance
